Caption: Carotenoid synthesis pathway in E. coli harboring pAC-LYC, which contains GGPP synthase (crtE), phytoene synthase (crtB) and phytoene desaturase (crtI).
Paper: Laboratory-Scale Production of 13C-Labeled Lycopene and Phytoene by Bioengineered Escherichia coli. Chi-Hua Lu, et al. J Agric Food Chem. ;59(18):9996-10005. PMC3178727, F1
Pathway figure: Carotenoid synthesis pathway in E
